Stabilization and accumulation of cytoplasmic beta-catenin (Canonical) ( Xenopus axis formation Wnt signaling pathway Diagram )
Source: INOH, through Pathway Commons. Organism: Homo sapiens.
The pairs below are inferred automatically from reactions and complexes. Any citations are for those, not for the pair itself. Where INOH names a whole class, such as kinases, every member is listed, tested or not.

Network:
- Found in complexes with one another: AXIN1, DVL1, GSK3B [PMID 10906131, 11157977, 11818547, 14681455, 15972957, 23169527 and 3 more].
- Found in complexes with one another: AXIN2, DVL1, GSK3B [PMID 14681455, 23169527, 25200911].
- Found in complexes with one another: DVL1, FRAT1, GSK3B [PMID 14681455].
- Found in complexes with one another: DVL1, FRAT2, GSK3B [PMID 14681455].
- Found in complexes with one another: DVL1, FZD1.
- Found in complexes with one another: DVL1, FZD10.
- Found in complexes with one another: DVL1, FZD2.
- Found in complexes with one another: DVL1, FZD3.
- Found in complexes with one another: DVL1, FZD4.
- Found in complexes with one another: DVL1, FZD5.
- Found in complexes with one another: DVL1, FZD6.
- Found in complexes with one another: DVL1, FZD7.
- Found in complexes with one another: DVL1, FZD8.
- Found in complexes with one another: DVL1, FZD9.
- Found in complexes with one another: AXIN1, DVL1P1, GSK3B.
- Found in complexes with one another: AXIN2, DVL1P1.
- Found in complexes with one another: DVL1P1, FRAT1.
- Found in complexes with one another: DVL1P1, FRAT2.
- Found in complexes with one another: DVL1P1, FZD1.
- Found in complexes with one another: DVL1P1, FZD10.
- Found in complexes with one another: DVL1P1, FZD2.
- Found in complexes with one another: DVL1P1, FZD3.
- Found in complexes with one another: DVL1P1, FZD4.
- Found in complexes with one another: DVL1P1, FZD5.
- Found in complexes with one another: DVL1P1, FZD6.
- Found in complexes with one another: DVL1P1, FZD7.
- Found in complexes with one another: DVL1P1, FZD8.
- Found in complexes with one another: DVL1P1, FZD9.
- Found in complexes with one another: AXIN1, DVL2, GSK3B.
- Found in complexes with one another: AXIN2, DVL2.
- Found in complexes with one another: DVL2, FRAT1.
- Found in complexes with one another: DVL2, FRAT2.
- Found in complexes with one another: DVL2, FZD1.
- Found in complexes with one another: DVL2, FZD10.
- Found in complexes with one another: DVL2, FZD2.
- Found in complexes with one another: DVL2, FZD3.
- Found in complexes with one another: DVL2, FZD4.
- Found in complexes with one another: DVL2, FZD5.
- Found in complexes with one another: DVL2, FZD6.
- Found in complexes with one another: DVL2, FZD7.
- Found in complexes with one another: DVL2, FZD8.
- Found in complexes with one another: DVL2, FZD9.
- Found in complexes with one another: AXIN1, DVL3, GSK3B.
- Found in complexes with one another: AXIN2, DVL3.
- Found in complexes with one another: DVL3, FRAT1.
- Found in complexes with one another: DVL3, FRAT2.
- Found in complexes with one another: DVL3, FZD1.
- Found in complexes with one another: DVL3, FZD10.
- Found in complexes with one another: DVL3, FZD2.
- Found in complexes with one another: DVL3, FZD3.
- Found in complexes with one another: DVL3, FZD4.
- Found in complexes with one another: DVL3, FZD5.
- Found in complexes with one another: DVL3, FZD6.
- Found in complexes with one another: DVL3, FZD7.
- Found in complexes with one another: DVL3, FZD8.
- Found in complexes with one another: DVL3, FZD9.
- Found in complexes with one another: APC, AXIN1, CTNNB1, GSK3B [PMID 10906131, 11157977, 11818547, 14681455, 16188939, 23169527 and 2 more].
- Found in complexes with one another: AXIN1, LRP5.
- Found in complexes with one another: AXIN1, LRP6.
- Found in complexes with one another: APC, AXIN2, CTNNB1 [PMID 14681455, 23169527, 25200911].
- Found in complexes with one another: AXIN2, LRP5.
- Found in complexes with one another: AXIN2, LRP6.

Genes (23): APC, AXIN1, AXIN2, CTNNB1, DVL1, DVL1P1, DVL2, DVL3, FRAT1, FRAT2, FZD1, FZD10, FZD2, FZD3, FZD4, FZD5, FZD6, FZD7, FZD8, FZD9, GSK3B, LRP5, LRP6